# Ibuprofen sodium (USAN)
KEGG drug D09760
Also called: Ibuprofen sodium hydrate

Properties
Formula: C13H17O2. Na. 2H2O
Exact mass: 264.1338
Mol weight: 264.29

Efficacy
Analgesic, Anti-inflammatory, Antipyretic, COX inhibitor

Targets
PTGS1 (COX1)
PTGS2 (COX2)

Pathways of the targets
Arachidonic acid metabolism (hsa00590)

Metabolism
Enzyme: CYP2C9

Class
Anti-inflammatory
DG01504  Nonsteroidal anti-inflammatory drug (NSAID)
DG01908  Anti-inflammatory drug, propionic acid derivative
Metabolizing enzyme substrate
DG01642  CYP2C9 substrate

Classification
Anatomical Therapeutic Chemical (ATC) classification > C CARDIOVASCULAR SYSTEM > C01 CARDIAC THERAPY > C01E OTHER CARDIAC PREPARATIONS > C01EB Other cardiac preparations > C01EB16 Ibuprofen
Anatomical Therapeutic Chemical (ATC) classification > G GENITO URINARY SYSTEM AND SEX HORMONES > G02 OTHER GYNECOLOGICALS > G02C OTHER GYNECOLOGICALS > G02CC Antiinflammatory products for vaginal administration > G02CC01 Ibuprofen
Anatomical Therapeutic Chemical (ATC) classification > M MUSCULO-SKELETAL SYSTEM > M01 ANTIINFLAMMATORY AND ANTIRHEUMATIC PRODUCTS > M01A ANTIINFLAMMATORY AND ANTIRHEUMATIC PRODUCTS, NON-STEROIDS > M01AE Propionic acid derivatives > M01AE01 Ibuprofen
Anatomical Therapeutic Chemical (ATC) classification > M MUSCULO-SKELETAL SYSTEM > M02 TOPICAL PRODUCTS FOR JOINT AND MUSCULAR PAIN > M02A TOPICAL PRODUCTS FOR JOINT AND MUSCULAR PAIN > M02AA Antiinflammatory preparations, non-steroids for topical use > M02AA13 Ibuprofen
Anatomical Therapeutic Chemical (ATC) classification > R RESPIRATORY SYSTEM > R02 THROAT PREPARATIONS > R02A THROAT PREPARATIONS > R02AX Other throat preparations > R02AX02 Ibuprofen
Drug groups > Anti-inflammatory > DG01504  Nonsteroidal anti-inflammatory drug (NSAID) > DG01908  Anti-inflammatory drug, propionic acid derivative > DG00245  Ibuprofen
Drug groups > Metabolizing enzyme substrate > DG01642  CYP2C9 substrate > DG00245  Ibuprofen
Target-based classification of drugs > Enzymes > Oxidoreductases (EC1) > Prostaglandin synthase > PTGS1 (COX1)
Target-based classification of drugs > Enzymes > Oxidoreductases (EC1) > Prostaglandin synthase > PTGS2 (COX2)
Drug metabolizing enzymes and transporters [br08309.html] > Drug metabolizing enzymes

Comment
Propionic acid derivative
Treatment of pain, fever and rheumatic disorders
ATC code: C01EB16 G02CC01 M01AE01 M02AA13 R02AX02
Chemical structure group: DG00245
Product (DG00245): D00126<JP/US> D01122<JP> D06606<JP/US>

Cross-references
CAS: 527688-20-6
PubChem: 124490500
LigandBox: D09760
